CYP2E1 (Cytochrome P450 2E1, P05181), Homo sapiens

Lipid metabolism enzyme curated in SwissLipids (SLP:000001596). Curated reactions: 5.

- reduced-[NADPH--hemoprotein reductase] + (5Z,8Z,11Z)-eicosatrienoate + O2 => oxidized-[NADPH--hemoprotein reductase] + 19-hydroxy-(5Z,8Z,11Z)-eicosatrienoate + H2O + H+ [RHEA:50077]
- O2 + (4Z,7Z,10Z,13Z,16Z,19Z)-docosahexaenoate + reduced-[NADPH--hemoprotein reductase] => oxidized-[NADPH--hemoprotein reductase] + H2O + 21-hydroxy-(4Z,7Z,10Z,13Z,16Z,19Z)-docosahexaenoate + H+ [RHEA:50089]
- (5Z,8Z,11Z,14Z,17Z)-eicosapentaenoate + O2 + reduced-[NADPH--hemoprotein reductase] => 19-hydroxy-(5Z,8Z,11Z,14Z,17Z)-eicosapentaenoate + H2O + H+ + oxidized-[NADPH--hemoprotein reductase] [RHEA:39788]
- dodecanoate + O2 + reduced-[NADPH--hemoprotein reductase] => 11-hydroxydodecanoate + H2O + oxidized-[NADPH--hemoprotein reductase] + H+ [RHEA:39752]
- 1 FMNH2 + 1 O2 + 1 tetradecanoate => 1 H2O + 1 13-hydroxytetradecanoate + 1 FMN + 1 H+ [RHEA:50097]